TK1: innate immunity interactions
Curated in InnateDB. Organism: Homo sapiens.

- APP physically associates with TK1 (physical association). protein array, PMID 21832049